monoacylglycerol phosphate (Saccharomyces cerevisiae): relations recorded in KEGG
These relations were computed from reaction records, so a cited paper may support only one of the underlying steps.

monoacylglycerol phosphate is produced from 1,2-diacyl-sn-glycerol; phospholipid.